Doxorubicin
Canis lupus familiaris, Comparative Toxicogenomics Database, MeSH D004317

Doxorubicin results in increased expression of protein:
- ABCB1 (PMID 28093773)

Doxorubicin affects the expression of protein:
- TNNT2 (PMID 12322705)

Doxorubicin results in decreased expression of protein:
- VIP (PMID 3711722)

Interactions in context:
- ABCB1 protein affects the susceptibility to Doxorubicin (PMID 24975508)
- valspodar inhibits the reaction [ABCB1 protein affects the susceptibility to Doxorubicin] (PMID 24975508)
- valspodar inhibits the reaction [ABCB1 protein results in decreased susceptibility to Doxorubicin] (PMID 15492788)
- HGF protein results in decreased susceptibility to Doxorubicin (PMID 15688034)
- XIAP affects the susceptibility to Doxorubicin (PMID 16953886)

Effects on cell and tissue processes:
- Doxorubicin results in increased apoptotic process, in Ligaments, Fibroblasts, Cells, Cultured (PMID 20980060)
